Reaction catalysed:
- beta-D-mannose = beta-D-glucose
Rhea reactions: beta-D-mannose = beta-D-glucose (RHEA:65936)

Swiss-Prot proteins (3 in 3 organisms):
- Dyadobacter fermentans (strain ATCC 700827 / DSM 18053 / CIP 107007 / KCTC 52180 / NS114): Dfer_5652 (C6VWU2)
- Runella slithyformis (strain ATCC 29530 / DSM 19594 / LMG 11500 / NCIMB 11436 / LSU 4): Runsl_4512 (A0A7U4E834)
- Runella zeae (strain ATCC BAA-293 / DSM 19591 / LMG 21438 / NS12): G563_RS0114565 (P0DY73)

This is EC 5.1.3.44, mannose 2-epimerase.
Class: Isomerases (EC 5.-.-.-) > Racemases and epimerases (EC 5.1.-.-) > Acting on carbohydrates and derivatives (EC 5.1.3.-)
Comments:
- The enzyme, characterized from multiple bacterial species, catalyzes the interconversion between beta-D-glucopyranose and beta-D-mannopyranose through proton abstraction-addition at the C2 position.
